Organism: Mus musculus
Source: CORUM 5.0

Subunits:
1. Axin1
2. Map3k4

Complex: Axin-Mekk4 complex